EC 3.1.1.34: lipoprotein lipase (BRENDA) (part 5 of 7)
Reaction: triacylglycerol + H2O = diacylglycerol + a carboxylate

Source tissue (continued):
- blood plasma; Rattus norvegicus, Homo sapiens, Mus musculus [Chou 2008, Chen 2009, Tory 2008, Imamura 2008, Shearer 2008, Basu 2011, Badia-Villanueva 2014, Reimund 2017, Zemankova 2015]
- blood plasma (heparin releases LPL from its in vivo binding sites allowing it to enter the blood plasma); Mus musculus [Weinstein 2008]
- blood plasma (in vivo administration of adrenaline and acute stress causes an increase in plasma lipoprotein lipase activity); Rattus norvegicus [Casanovas 2007]
- blood plasma (limb muscle, increase of enzyme activity and mRNA level upon chronic and acute stress); Rattus norvegicus [Ricart-Jane 2005]
- blood plasma measurable LPL activity is present only in postheparin plasma; Mus musculus [Dallinga-Thie 2007]
- brain; Homo sapiens, Rattus norvegicus, Mus musculus [Takahashi 2008, Wang 2010, Kersten 2014, Bruce 2018]
- brown adipose tissue; Mus musculus [Davies 2008, Bartelt 2013, Kersten 2014]
- BV-2 cell; Mus musculus [Bruce 2018]
- capillary (GPIHBP1 shuttles lipoprotein lipase from subendothelial spaces to the capillary lumen); Homo sapiens [Voss 2011]
- cardiac muscle; Rattus norvegicus, Mus musculus [Davies 2001, Fu 2015]
- cardiac muscle (LPL activity increases in homone-sensitive lipase ko-mice); Mus musculus [Haemmerle 2002]
- cardiomyocyte; Rattus norvegicus [Kewalramani 2008, Kim 2008]
- central nervous system; Homo sapiens, Mus musculus [Bruce 2018]
- cerebral cortex; Rattus norvegicus [Wang 2010]
- commercial preparation; Aspergillus niger [Ding 2015]
- corpus striatum; Rattus norvegicus [Wang 2010]
- endothelial cell; Mus musculus, Rattus norvegicus [Davies 2008, Wang 2010]
- endothelial cell (LPL is synthesized by parenchymal cells, from which it is secreted and then transported to the lumen surface of endothelial cells); Rattus norvegicus [Ricart-Jane 2008]
- endothelium; Mus musculus, Homo sapiens [Weinstein 2008, Reimund 2017]
- endothelium (aortic endothelial cells); Homo sapiens [Kota 2005]
- epididymis; Rattus norvegicus [Al-Jafari 1986]
- epithelium (tubular epithelial cell); Mus musculus, Mustela lutreola [Ruge 2006]
- fat body (celiac mesenteric fat); Planiliza haematocheilus [Wang 2018]
- gastrocnemius; Rattus norvegicus [Boualga 2009]
- germ cell cancer cell; Homo sapiens [Nielsen 2010]
- germ cell tumor cell; Homo sapiens [Nielsen 2010]
- gonad; Mus musculus [Weinstein 2008]
- heart; Mus musculus, Rattus norvegicus, Cavia porcellus, Bos taurus, Oncorhynchus mykiss, Homo sapiens [Kirchgessner 1987, Friedman 1986, Wallinder 1982, Chung 1977, Fielding 1974, Rogers 1992, Soteriou 1993, LaDu 1991, Lindberg 2002, Kewalramani 2008, Yamashita 2008, Takahashi 2008, Boualga 2009, Weinstein 2008, Goldberg 2009, Davies 2008, Bartelt 2013, Kersten 2014, Fu 2015]
- heart (limb muscle, increase of enzyme activity and mRNA level upon chronic stress); Rattus norvegicus [Ricart-Jane 2005]
- heart (range of enzyme activity differs up to 6fold among mink, mice, chinese hamster, rat and guinea pig); Cricetulus griseus, Cavia porcellus, Mus musculus, Rattus norvegicus, Mustela lutreola [Ruge 2006]
- heart (when actinomycin is given to fed rats, heparin-releasable lipoprotein lipase activity increases by 160% in 6 h); Rattus norvegicus [Wu 2007]
- heart endothelial cell; Homo sapiens [Takahashi 2008]
- hippocampus; Rattus norvegicus [Wang 2010]
- Huh-7 cell; Homo sapiens [Hayne 2017]
- J774.2 cell; Mus musculus [Harris 2008]
- kidney; Oncorhynchus mykiss, Mus musculus [Lindberg 2002, Bartelt 2013, Kersten 2014]
- kidney (activity decreases by 50% on food deprivation for 6 h without corresponding changes in enzyme mRNA or mass. Range of enzyme activity differs up to 500fold among mink, mice, chinese hamster, rat and guinea pig. Mink shows the highest kidney enzyme activity, guinea pig the lowest.); Mus musculus [Ruge 2006]
- kidney (range of enzyme activity differs up to 500fold among mink, mice, chinese hamster, rat and guinea pig. Mink shows the highest kidney enzyme activity, guinea pig the lowest); Cricetulus griseus, Cavia porcellus, Rattus norvegicus, Mustela lutreola [Ruge 2006]
- liver; Oncorhynchus mykiss, Homo sapiens, Rattus norvegicus, Mus musculus, Planiliza haematocheilus [Lindberg 2002, Takahashi 2008, Boualga 2009, Weinstein 2008, Davies 2008, Kersten 2014, Wang 2018]
- liver (LpL is present in the liver during fetal and early postnatal life, but is then suppressed by a putative transcriptional regulatory mechanism); Homo sapiens [Goldberg 2009]
- liver (highly expressed in liver); Danio rerio [Feng 2014]
- liver (injection of labelled enzyme. Uptake of enzyme through sinusoidal membrane, where it becomes internalized and degraded. Injection of heparin prior to injection of enzyme results in increased enzyme-immunostaining in Kupffer cells. Injection of inactive enzyme also results in increased staining of Kupffer cells); Bos taurus [Neuger 2004]
- liver (patient with severe hypertriglyceridemia, post-heparin enzyme mass is almost normal, but the enzyme activity is remarkably decreased); Homo sapiens [Murano 2005]
- liver (presence of substantial amounts of inactive enzyme. After injection of heparin, enzyme mass in liver increases, and enzyme activity also increases, but in protportion to mass); Rattus norvegicus [Neuger 2004]
- lung; Rattus norvegicus, Mus musculus [Soteriou 1993, Kersten 2014]
- lung (highest expression is found in lung); Homo sapiens [Takahashi 2008]
- lung (noncancer tissue. Lipoprotein lipase activity is higher in cancer tissue than in noncancer tissue. Lipoprotein lipase gene expression is higher in noncancer tissue compared to cancer tissue); Homo sapiens [Cerne 2007]
- lung cancer cell (noncancer tissue. Lipoprotein lipase activity is higher in cancer tissue than in noncancer tissue. Lipoprotein lipase gene expression is higher in noncancer tissue compared to cancer tissue); Homo sapiens [Cerne 2007]
- macrophage; Homo sapiens, Bos taurus, Mus musculus [Keiper 2001, Makoveichuk 2004, Maingrette 2008, Harris 2008, Kersten 2014, Bruce 2018]
- mammary gland; Rattus norvegicus, Mus musculus [Clegg 1979, Soteriou 1993, Kersten 2014]
- mammary gland (in the mammary gland, synthesis of LpL is induced during late pregnancy and lactation); Homo sapiens [Goldberg 2009]
- microglial cell line; Homo sapiens, Mus musculus [Bruce 2018]
- microvascular endothelial cell; Homo sapiens [Voss 2011]
- milk; Bos taurus, Homo sapiens, Rattus norvegicus, Cavia porcellus [Lambert 2000, Connelly 1994, Lookene 1997, Iverius 1986, Hayashi 1986, Bengtsson-Olivecrona 1986, Wallinder 1982, Iverius 1976, Kinnunen 1976, Egelrud 1972, Goldberg 1986, Cheng 1990, Yamamoto 2003, Kokotos 2000, Hussain 2000, Lookene 2003, Rinninger 2001, Lookene 2004, Pak-Dek 2008, Nishitsuji 2011]
- monocyte; Bos taurus, Homo sapiens [Makoveichuk 2004, Harris 2008]
- muscle; Homo sapiens, Rattus norvegicus, Mus musculus, Danio rerio, Planiliza haematocheilus [Keiper 2001, Boualga 2009, Davies 2008, Bartelt 2013, Feng 2014, Wang 2013, Wang 2018]
- muscle (limb muscle, increase of enzyme activity and mRNA level upon chronic stress); Rattus norvegicus [Ricart-Jane 2005]
- muscle (red or white muscle, no stimulation of enzyme activity after injection of insulin); Oncorhynchus mykiss [Albalat 2006]
- muscle (skeletal muscle, cardiac muscle); Rattus norvegicus [Soteriou 1993]
- myocyte; Rattus norvegicus, Mus musculus, Bos taurus, Homo sapiens [Rogers 1992, Yau 2009, Reimund 2017]
- neuron (SCG neurons); Rattus norvegicus [Liu 2008]
- NTERA-2 cell; Homo sapiens [Nielsen 2010]
- ovary; Danio rerio [Feng 2014]
- ovary (LPL is highly expressed and active in the ovary during gonadal development, the LPL mRNA expression is localised to the follicle cells surrounding the oocyte); Dicentrarchus labrax [Jose Ibanez 2008]
- pancreas (transgenic animals with beta-cell-specific overexpression or inactivation of enzyme. Enzyme activity and triglyceride content is increased in overexpressing islets, decreased enzyme activity enzyme-inactivated islets does not affect islets triglyceride content. Both overexpressing and enzyme-inactivited mice are strikingly hyperglycemic during glucose tolerance testing, and both show impaired glucose-simulated insulin secretion); Mus musculus [Pappan 2005]
- parenchyma; Homo sapiens [Reimund 2017]
- parenchymal cell (LPL is synthesized by parenchymal cells, from which it is secreted and then transported to the lumen surface of endothelial cells); Rattus norvegicus [Ricart-Jane 2008]
- placenta; Mus musculus, Homo sapiens [Wassef 2011, Heerwagen 2018]
- plasma (postheparin); Homo sapiens, Oncorhynchus mykiss, Cavia porcellus [Augustin 1978, Hayashi 1986, Cheng 1985, Skinner 1982, Wallinder 1982, Becht 1980, Goldberg 1986]
- preadipocyte; Homo sapiens [Mahat 2016]
- Schwann cell; Homo sapiens, Mus musculus [Bruce 2018]
- seminiferous tubule; Homo sapiens [Nielsen 2010]
- seminoma cell; Homo sapiens [Nielsen 2010]
- Sertoli cell; Homo sapiens [Nielsen 2010]
- serum; Mus musculus [Chen 2008]
- skeletal muscle; Oncorhynchus mykiss, Rattus norvegicus, Mus musculus, Homo sapiens [Lindberg 2002, Davies 2001, Haugen 2004, Kiens 2004, Takahashi 2008, Weinstein 2008, Donahoo 2011, Kersten 2014, Fu 2015]
- skeletal muscle (LPL activity increases in homone-sensitive lipase ko-mice); Mus musculus [Haemmerle 2002]
- skeletal muscle (soleus, when actinomycin is given to fed rats, heparin-releasable lipoprotein lipase activity increases by 150% in 6 h); Rattus norvegicus [Wu 2007]
- skin; Danio rerio [Feng 2014]
- slow muscle (fasting for 2 weeks or insulin administration has no effect on activity); Sparus aurata [Albalat 2007]
- spermatid; Homo sapiens [Nielsen 2010]
- spermatocyte; Homo sapiens [Nielsen 2010]
- spermatogonium; Homo sapiens [Nielsen 2010]
- subcutaneous adipose tissue; Homo sapiens [Sakayama 2008]
- testis; Dicentrarchus labrax, Homo sapiens [Jose Ibanez 2008, Nielsen 2010]
- testis (highest expression in normal testis); Homo sapiens [Nielsen 2010]
- U-937 cell; Homo sapiens [Harris 2008]
- vascular endothelium; Homo sapiens [Goldberg 2009]
- vascular wall; Homo sapiens [Takahashi 2008]
- white adipose tissue; Rattus norvegicus, Mus musculus [Davies 2001, Ricart-Jane 2008, Davies 2008, Bartelt 2013, Kersten 2014, Fu 2015]
- white adipose tissue (LPL activity increases in homone-sensitive lipase ko-mice); Mus musculus [Haemmerle 2002]
- white adipose tissue (highest expression is found in white adipose tissue); Homo sapiens [Takahashi 2008]
- white adipose tissue (retroperitoneal white adipose tissue lipoprotein lipase activity is rapidly down-regulated in response to acute stress); Rattus norvegicus [Casanovas 2007]

References:
[Augustin 1978] Augustin, J.; Freeze, H.; Tejada, P.; Brown, W.V. A comparison of molecular properties of hepatic triglyceride lipase and lipoprotein lipase from human post-heparin plasma (1978), J. Biol. Chem., 253, 2912-2920.
[Lambert 2000] Lambert, D.A.; Smith, L.C.; Pownall, H.; Sparrow, J.T.; Nicolas, J.P.; Gotto, A.M. Hydrolysis of phospholipids by purified milk lipoprotein lipase. Effect of apoprotein CII, CIII, A and E, and synthetic fragments (2000), Clin. Chim. Acta, 291, 19-33.
[Connelly 1994] Connelly, P.W.; Maguire, G.F.; Vezina, C.; Hegele, R.A.; Kuksis, A. Kinetics of lipolysis of very low density lipoproteins by lipoprotein lipase. Importance of particle number and noncompetitive inhibition by particles with low triglyceride content (1994), J. Biol. Chem., 269, 20554-20560.
[Lookene 1997] Lookene, A.; Groot, N.B.; Kastelein, J.J.P.; Olivecrona, G.; Bruin, T. Mutation of tryptophan residues in lipoprotein lipase. Effects on stability, immunoreactivity, and catalytic properties (1997), J. Biol. Chem., 272, 766-772.
[Kirchgessner 1987] Kirchgessner, T.G.; Svenson, K.L.; Lusis, A.J.; Schotz, M.C. The sequence of cDNA encoding lipoprotein lipase. A member of a lipase gene family (1987), J. Biol. Chem., 262, 8463-8466.
[Iverius 1986] Iverius, P.H.; Ístlund-Lindqvist, A.M. Preparation, characterization, and measurement of lipoprotein lipase (1986), Methods Enzymol., 129, 691-704.
[Hayashi 1986] Hayashi, R.; Tajima, S.; Yamamoto, A. Purification and characterization of lipoprotein lipase from human postheparin plasma and its comparison with purified bovine milk lipoprotein lipase (1986), J. Biochem., 100, 319-331.
[Bengtsson-Olivecrona 1986] Bengtsson-Olivecrona, G.; Olivecrona, T.; Jörnvall, H. Lipoprotein lipases from cow, guinea-pig and man. Structural characterization and identification of protease-sensitive internal regions (1986), Eur. J. Biochem., 161, 281-288.
[Al-Jafari 1986] Al-Jafari, A.A.; Chyer, A. The lipoprotein lipase of white adipose tissue. Studies on the intracellular distribution of the adipocyte-associated enzyme (1986), Biochem. J., 236, 749-756.
[Friedman 1986] Friedman, G.; Chajek-Shaul, T.; Etienne, J.; Stein, O.; Stein, Y. Characterization of the lipoprotein lipase in the functional pool of rat heart by immunoblotting (1986), Biochim. Biophys. Acta, 875, 379-399.
[Cheng 1985] Cheng, C.F.; Bensadoun, A.; Bersot, T.; Hsu, J.S.; Melford, K.H. Purification and characterization of human lipoprotein lipase and hepatic triglyceride lipase. Reactivity with monoclonal antibodies to hepatic triglyceride lipase (1985), J. Biol. Chem., 260, 10720-10727.
[Skinner 1982] Skinner, E.R.; Youssef, A.M. The characterization of lipoprotein lipase isolated from the post-heparin plasma of the rainbow trout, Salmo gairdneri Richardson (1982), Biochem. J., 203, 727-734.
[Wallinder 1982] Wallinder, L.; Bengtsson, G.; Olivecrona, T. Purification and properties of lipoprotein lipase in guinea pig milk (1982), Biochim. Biophys. Acta, 711, 107-113.
[Becht 1980] Becht, I.; Schrecker, O.; Klose, G.; Greten, H. Purification of human plasma lipoprotein lipase (1980), Biochim. Biophys. Acta, 620, 583-591.
[Clegg 1979] Clegg, R.A. Lipoprotein lipase in lactating rat mammary tissue: purification, characterization and surface location on isolated mammary cells [proceedings (1979), Biochem. Soc. Trans., 7, 1053-1054.
[Chung 1977] Chung, J.; Scanu, A.M. Isolation, molecular properties, and kinetic characterization of lipoprotein lipase from rat heart (1977), J. Biol. Chem., 252, 4202-4209.
[Iverius 1976] Iverius, P.H.; Ístlund-Lindqvist, A.M. Lipoprotein lipase from bovine milk. Isolation procedure, chemical characterization, and molecular weight analysis (1976), J. Biol. Chem., 251, 7791-7795.
[Kinnunen 1976] Kinnunen, P.K.J.; Huttunen, J.K.; Ehnholm, C. Properties of purified bovine milk lipoprotein lipase (1976), Biochim. Biophys. Acta, 450, 342-351.
[Fielding 1974] Fielding, C.J.; Higgins, J.M. Lipoprotein lipase: comparative properties of the membrane-supported and solubilized enzyme species (1974), Biochemistry, 13, 4324-4330.
[Egelrud 1972] Egelrud, T.; Olivecrona, T. The purification of a lipoprotein lipase from bovine skim milk (1972), J. Biol. Chem., 247, 6212-6217.
[Goldberg 1986] Goldberg, I.J.; Blaner, W.S.; Goodman, D.S. Immunologic and enzymatic comparisons between human and bovine lipoprotein lipase (1986), Arch. Biochem. Biophys., 244, 580-584.
[Rogers 1992] Rogers, M.P.; Dale, A.; Etienne, J.; Younan, S. Lipoprotein lipase in heart and myocytes: characteristics with intralipid as substrate (1992), Comp. Biochem. Physiol. B, 101, 327-331.
[Soteriou 1993] Soteriou, A.; Cryer, A. Purification and characterization of lipoprotein lipase from the white adipose, skeletal muscle, cardiac muscle, mammary gland and lung tissues of the rat (1993), Int. J. Biochem., 25, 1483-1490.
[LaDu 1991] LaDu, M.J.; Schultz, C.J.; Essig, D.A.; Palmer, W.K. Characterization of serum-stimulated lipoprotein lipase from bovine heart (1991), Int. J. Biochem., 23, 405-411.
[Cheng 1990] Cheng, Q.; Blackett, P.; Jackson, K.W.; McConathy, W.J.; Wang, C.S. C-terminal domain of apolipoprotein CII as both activator and competitive inhibitor of lipoprotein lipase (1990), Biochem. J., 269, 403-407.
[Yamamoto 2003] Yamamoto, M.; Morita, S.Y.; Kumon, M.; Kawabe, M.; Nishitsuji, K.; Saito, H.; Vertut-Doi, A.; Nakano, M.; Handa, T. Effects of plasma apolipoproteins on lipoprotein lipase-mediated lipolysis of small and large lipid emulsions (2003), Biochim. Biophys. Acta, 1632, 31-39.
[Kokotos 2000] Kokotos, G.; Kotsovolou, S.; Constantinou-Kokotou, V.; Wu, G.; Olivecrona, G. Inhibition of lipoprotein lipase by alkanesulfonyl fluorides (2000), Bioorg. Med. Chem. Lett., 10, 2803-2806.
[Lindberg 2002] Lindberg, A.; Olivecrona, G. Lipoprotein lipase from rainbow trout differs in several respects from the enzyme in mammals (2002), Gene, 292, 213-223.
[Hussain 2000] Hussain, M.M.; Obunike, J.C.; Shaheen, A.; Hussain, M.J.; Shelness, G.S.; Goldberg, I.J. High affinity binding between lipoprotein lipase and lipoproteins involves multiple ionic and hydrophobic interactions, does not require enzyme activity, and is modulated by glycosaminoglycans (2000), J. Biol. Chem., 275, 29324-29330.
[Haemmerle 2002] Haemmerle, G.; Zimmermann, R.; Strauss, J.G.; Kratky, D.; Riederer, M.; Knipping, G.; Zechner, R. Hormone-sensitive lipase deficiency in mice changes the plasma lipid profile by affecting the tissue-specific expression pattern of lipoprotein lipase in adipose tissue and muscle (2002), J. Biol. Chem., 277, 12946-12952.
[Lookene 2003] Lookene, A.; Zhang, L.; Tougu, V.; Olivecrona, G. 1,1'-bis(anilino)-4-,4'-bis(naphtalene)-8,8'-disulfonate acts as an inhibitor of lipoprotein lipase and competes for binding with apolipoprotein CII (2003), J. Biol. Chem., 278, 37183-37194.
[Keiper 2001] Keiper, T.; Schneider, J.G.; Dugi, K.A. Novel site in lipoprotein lipase (LPL415-438) essential for substrate interaction and dimer stability (2001), J. Lipid Res., 42, 1180-1186.
[Rinninger 2001] Rinninger, F.; Brundert, M.; Brosch, I.; Donarski, N.; Budzinski, R.M.; Greten, H. Lipoprotein lipase mediates an increase in selective uptake of HDL-associated cholesteryl esters by cells in culture independent of scavenger receptor BI (2001), J. Lipid Res., 42, 1740-1751.
[Davies 2001] Davies, P.J.; Berry, S.A.; Shipley, G.L.; Eckel, R.H.; Hennuyer, N.; Crombie, D.L.; Ogilvie, K.M.; Peinado-Onsurbe, J.; Fievet, C.; Leibowitz, M.D.; Heyman, R.A.; Auwerx, J. Metabolic effects of rexinoids: tissue-specific regulation of lipoprotein lipase activity (2001), Mol. Pharmacol., 59, 170-176.
[Murano 2005] Murano, T.; Sako, T.; Oikawa, S.; Shirai, K. The recovery of dysfunctional lipoprotein lipase (Asp204-Glu) activity by modification of substrate (2005), Atherosclerosis, 183, 101-107.
[Makoveichuk 2004] Makoveichuk, E.; Castel, S.; Vilaro, S.; Olivecrona, G. Lipoprotein lipase-dependent binding and uptake of low density lipoproteins by THP-1 monocytes and macrophages: possible involvement of lipid rafts (2004), Biochim. Biophys. Acta, 1686, 37-49.
[Neuger 2004] Neuger, L.; Vilaro, S.; Lopez-Iglesias, C.; Gupta, J.; Olivecrona, T.; Olivecrona, G. Effects of heparin on the uptake of lipoprotein lipase in rat liver (2004), BMC Physiol., 4, 13.
[Haugen 2004] Haugen, B.R.; Jensen, D.R.; Sharma, V.; Pulawa, L.K.; Hays, W.R.; Krezel, W.; Chambon, P.; Eckel, R.H. Retinoid X receptor gamma-deficient mice have increased skeletal muscle lipoprotein lipase activity and less weight gain when fed a high-fat diet (2004), Endocrinology, 145, 3679-3685.
[Ruge 2006] Ruge, T.; Sukonina, V.; Myrnas, T.; Lundgren, M.; Eriksson, J.W.; Olivecrona, G. Lipoprotein lipase activity/mass ratio is higher in omental than in subcutaneous adipose tissue (2006), Eur. J. Clin. Invest., 36, 16-21.
[Albalat 2006] Albalat, A.; Sanchez-Gurmaches, J.; Gutierrez, J.; Navarro, I. Regulation of lipoprotein lipase activity in rainbow trout (Oncorhynchus mykiss) tissues (2006), Gen. Comp. Endocrinol., 146, 226-235.
[Kiens 2004] Kiens, B.; Roepstorff, C.; Glatz, J.F.; Bonen, A.; Schjerling, P.; Knudsen, J.; Nielsen, J.N. Lipid-binding proteins and lipoprotein lipase activity in human skeletal muscle: influence of physical activity and gender (2004), J. Appl. Physiol., 97, 1209-1218.
[Ricart-Jane 2005] Ricart-Jane, D.; Cejudo-Martin, P.; Peinado-Onsurbe, J.; Lopez-Tejero, M.D.; Llobera, M. Changes in lipoprotein lipase modulate tissue energy supply during stress (2005), J. Appl. Physiol., 99, 1343-1351.
[Lookene 2004] Lookene, A.; Zhang, L.; Hultin, M.; Olivecrona, G. Rapid subunit exchange in dimeric lipoprotein lipase and properties of the inactive monomer (2004), J. Biol. Chem., 279, 49964-49972.
[Kota 2005] Kota, R.S.; Ramana, C.V.; Tenorio, F.A.; Enelow, R.I.; Rutledge, J.C. Differential effects of lipoprotein lipase on tumor necrosis factor-alpha and interferon-gamma-mediated gene expression in human endothelial cells (2005), J. Biol. Chem., 280, 31076-31084.
[Pappan 2005] Pappan, K.L.; Pan, Z.; Kwon, G.; Marshall, C.A.; Coleman, T.; Goldberg, I.J.; McDaniel, M.L.; Semenkovich, C.F. Pancreatic beta-cell lipoprotein lipase independently regulates islet glucose metabolism and normal insulin secretion (2005), J. Biol. Chem., 280, 9023-9029.
[Wu 2007] Wu, G.; Zhang, L.; Gupta, J.; Olivecrona, G.; Olivecrona, T. A transcription-dependent mechanism, akin to that in adipose tissue, modulates lipoprotein lipase activity in rat heart (2007), Am. J. Physiol. Endocrinol. Metab., 293, E908-E915.
[Albalat 2007] Albalat, A.; Saera-Vila, A.; Capilla, E.; Gutierrez, J.; Perez-Sanchez, J.; Navarro, I. Insulin regulation of lipoprotein lipase (LPL) activity and expression in gilthead sea bream (Sparus aurata) (2007), Comp. Biochem. Physiol. B, 148B, 151-159.
[Cerne 2007] Cerne, D.; Melkic, E.; Trost, Z.; Sok, M.; Marc, J. Lipoprotein lipase activity and gene expression in lung cancer and in adjacent noncancer lung tissue (2007), Exp. Lung Res., 33, 217-225.
[Dallinga-Thie 2007] Dallinga-Thie, G.M.; Zonneveld-de Boer, A.J.; van Vark-van der Zee, L.C.; van Haperen, R.; van Gent, T.; Jansen, H.; De Crom, R.; van Tol, A. Appraisal of hepatic lipase and lipoprotein lipase activities in mice (2007), J. Lipid Res., 48, 2788-2791.
[Casanovas 2007] Casanovas, A.; Parramon, N.; de la Cruz, F.; Andres, O.; Terencio, J.; Lopez-Tejero, M.D.; Llobera, M. Retroperitoneal white adipose tissue lipoprotein lipase activity is rapidly down-regulated in response to acute stress (2007), J. Lipid Res., 48, 863-868.
[Kewalramani 2008] Kewalramani, G.; Puthanveetil, P.; Kim, M.S.; Wang, F.; Lee, V.; Hau, N.; Beheshti, E.; Ng, N.; Abrahani, A.; Rodrigues, B. Acute dexamethasone-induced increase in cardiac lipoprotein lipase requires activation of both Akt and stress kinases (2008), Am. J. Physiol. Endocrinol. Metab., 295, E137-E147.
[Yamashita 2008] Yamashita, H.; Bharadwaj, K.G.; Ikeda, S.; Park, T.S.; Goldberg, I.J. Cardiac metabolic compensation to hypertension requires lipoprotein lipase (2008), Am. J. Physiol. Endocrinol. Metab., 295, E705-E713.
[Sakayama 2008] Sakayama, K.; Kidani, T.; Tanji, N.; Yamamoto, H.; Masuno, H. The synthesis and activity of lipoprotein lipase in the subcutaneous adipose tissue of patients with musculoskeletal sarcomas (2008), Anticancer Res., 28, 2081-2086.
[Takahashi 2008] Takahashi, M.; Hiyama, Y.; Yokoyama, M.; Yu, S.; Hu, Y.; Melford, K.; Bensadoun, A.; Goldberg, I.J. In vivo arterial lipoprotein lipase expression augments inflammatory responses and impairs vascular dilatation (2008), Arterioscler. Thromb. Vasc. Biol., 28, 455-462.
[Chou 2008] Chou, Y.C.; Tsai, Y.C.; Chen, C.M.; Chen, S.M.; Lee, J.A. Determination of lipoprotein lipase activity in post heparin plasma of streptozotocin-induced diabetic rats by high-performance liquid chromatography with fluorescence detection (2008), Biomed. Chromatogr., 22, 502-510.
[Ricart-Jane 2008] Ricart-Jane, D.; Casanovas, A.; Jane, N.; Gonzalez, M.A.; Buira-Morell, I.; Ribera, J.; Llobera, M.; Lopez-Tejero, M.D. Nitric oxide and the release of lipoprotein lipase from white adipose tissue (2008), Cell. Physiol. Biochem., 22, 525-530.
[Kim 2008] Kim, M.S.; Wang, F.; Puthanveetil, P.; Kewalramani, G.; Hosseini-Beheshti, E.; Ng, N.; Wang, Y.; Kumar, U.; Innis, S.; Proud, C.G.; Abrahani, A.; Rodrigues, B. Protein kinase D is a key regulator of cardiomyocyte lipoprotein lipase secretion after diabetes (2008), Circ. Res., 103, 252-260.
[Jose Ibanez 2008] Jose Ibanez, A.; Peinado-Onsurbe, J.; Sanchez, E.; Cerda-Reverter, J.M.; Prat, F. Lipoprotein lipase (LPL) is highly expressed and active in the ovary of European sea bass (Dicentrarchus labrax L.), during gonadal development (2008), Comp. Biochem. Physiol. A, 150, 347-354.
[Boualga 2009] Boualga, A.; Prost, J.; Taleb-Senouci, D.; Krouf, D.; Kharoubi, O.; Lamri-Senhadji, M.; Belleville, J.; Bouchenak, M. Purified chickpea or lentil proteins impair VLDL metabolism and lipoprotein lipase activity in epididymal fat, but not in muscle, compared to casein, in growing rats (2009), Eur. J. Nutr., 48, 162-169.
[Chen 2009] Chen, P.; Jou, Y.S.; Fann, C.S.; Chen, J.W.; Chung, C.M.; Lin, C.Y.; Wu, S.Y.; Kang, M.J.; Chen, Y.C.; Jong, Y.S.; Lo, H.M.; Kang, C.S.; Chen, C.C.; Chang, H.C.; Huang, N.K.; Wu, Y.L.; Pan, W.H. Lipoprotein lipase variants associated with an endophenotype of hypertension: hypertension combined with elevated triglycerides (2009), Hum. Mutat., 30, 49-55.
[Tory 2008] Tory, R.; Sachs-Barrable, K.; Hill, J.S.; Wasan, K.M. Cyclosporine A and rapamycin induce in vitro cholesteryl ester transfer protein activity, and suppress lipoprotein lipase activity in human plasma (2008), Int. J. Pharm., 358, 219-223.
[Weinstein 2008] Weinstein, M.M.; Yin, L.; Beigneux, A.P.; Davies, B.S.; Gin, P.; Estrada, K.; Melford, K.; Bishop, J.R.; Esko, J.D.; Dallinga-Thie, G.M.; Fong, L.G.; Bensadoun, A.; Young, S.G. Abnormal patterns of lipoprotein lipase release into the plasma in GPIHBP1-deficient mice (2008), J. Biol. Chem., 283, 34511-34518.
[Pak-Dek 2008] Pak-Dek, M.S.; Abdul-Hamid, A.; Osman, A.; Soh, C.S. Inhibitory effect of Morinda citrifolia L. on lipoprotein lipase activity (2008), J. Food Sci., 73, C595-C598.
[Chen 2008] Chen, G.; Luo, Y.; Ji, B.; Li, B.; Guo, Y.; Li, Y.; Su, W.; Xiao, Z. Effect of polysaccharide from Auricularia auricula on blood lipid metabolism and lipoprotein lipase activity of ICR mice fed a cholesterol-enriched diet (2008), J. Food Sci., 73, H103-H108.
[Imamura 2008] Imamura, S.; Kobayashi, J.; Nakajima, K.; Sakasegawa, S.; Nohara, A.; Noguchi, T.; Kawashiri, M.A.; Inazu, A.; Deeb, S.S.; Mabuchi, H.; Brunzell, J.D. A novel method for measuring human lipoprotein lipase and hepatic lipase activities in postheparin plasma (2008), J. Lipid Res., 49, 1431-1437.
[Maingrette 2008] Maingrette, F.; Li, L.; Renier, G. C-reactive protein enhances macrophage lipoprotein lipase expression (2008), J. Lipid Res., 49, 1926-1935.
[Goldberg 2009] Goldberg, I.G.; Eckel, R.H.; Abumrad, N.A. Regulation of fatty acid uptake into tissues: lipoprotein lipase- and CD36-mediated pathways (2009), J. Lipid Res., 50, S86-S90.
[Davies 2008] Davies, B.S.; Waki, H.; Beigneux, A.P.; Farber, E.; Weinstein, M.M.; Wilpitz, D.C.; Tai, L.J.; Evans, R.M.; Fong, L.G.; Tontonoz, P.; Young, S.G. The expression of GPIHBP1, an endothelial cell binding site for lipoprotein lipase and chylomicrons, is induced by peroxisome proliferator-activated receptor-gamma (2008), Mol. Endocrinol., 22, 2496-2504.
[Shearer 2008] Shearer, G.C.; Newman, J.W. Lipoprotein lipase releases esterified oxylipins from very low-density lipoproteins (2008), Prostaglandins Leukot. Essent. Fatty Acids, 79, 215-222.
[Harris 2008] Harris, S.M.; Harvey, E.J.; Hughes, T.R.; Ramji, D.P. The interferon- -mediated inhibition of lipoprotein lipase gene transcription in macrophages involves casein kinase 2- and phosphoinositide-3-kinase-mediated regulation of transcription factors Sp1 and Sp3 (2008), Cell. Signal., 20, 2296-2301.
[Yau 2009] Yau, M.H.; Wang, Y.; Lam, K.S.; Zhang, J.; Wu, D.; Xu, A. A highly conserved motif within the NH2-terminal coiled-coil domain of angiopoietin-like protein 4 confers its inhibitory effects on lipoprotein lipase by disrupting the enzyme dimerization (2009), J. Biol. Chem., 284, 11942-11952.
[Liu 2008] Liu, L.; Heneghan, J.F.; Michael, G.J.; Stanish, L.F.; Egertova, M.; Rittenhouse, A.R. L- and N-current but not M-current inhibition by M1 muscarinic receptors requires DAG lipase activity (2008), J. Cell. Physiol., 216, 91-100.
[Nielsen 2010] Nielsen, J.; Lindegaard, M.; Friis-Hansen, L.; Almstrup, K.; Leffers, H.; Nielsen, L.; Rajpert-De Meyts, E. Lipoprotein lipase and endothelial lipase in human testis and in germ cell neoplasms (2010), Int. J. Androl., 33, e207-e215.
[Wassef 2011] Wassef, L.; Quadro, L. Uptake of dietary retinoids at the maternal-fetal barrier: in vivo evidence for the role of lipoprotein lipase and alternative pathways (2011), J. Biol. Chem., 286, 32198-32207.
[Nishitsuji 2011] Nishitsuji, K.; Hosono, T.; Uchimura, K.; Michikawa, M. Lipoprotein lipase is a novel amyloid beta (Abeta)-binding protein that promotes glycosaminoglycan-dependent cellular uptake of Abeta in astrocytes (2011), J. Biol. Chem., 286, 6393-6401.
[Basu 2011] Basu, D.; Manjur, J.; Jin, W. Determination of lipoprotein lipase activity using a novel fluorescent lipase assay (2011), J. Lipid Res., 52, 826-832.
[Donahoo 2011] Donahoo, W.T.; Stob, N.R.; Ammon, S.; Levin, N.; Eckel, R.H. Leptin increases skeletal muscle lipoprotein lipase and postprandial lipid metabolism in mice (2011), Metab. Clin. Exp., 60, 438-443.
[Wang 2010] Wang, X.; Sun, W.; Xu, E. The expression and activity of brain lipoprotein lipase is increased after acute cerebral ischemia-reperfusion in rats (2010), Neuropathology, 30, 131-139.
[Voss 2011] Voss, C.V.; Davies, B.S.; Tat, S.; Gin, P.; Fong, L.G.; Pelletier, C.; Mottler, C.D.; Bensadoun, A.; Beigneux, A.P.; Young, S.G. Mutations in lipoprotein lipase that block binding to the endothelial cell transporter GPIHBP1 (2011), Proc. Natl. Acad. Sci. USA, 108, 7980-7984.
[Badia-Villanueva 2014] Badia-Villanueva, M.; Carulla, P.; Carrascal, M.; Abian, J.; Llobera, M.; Casanovas, A.; Dolores Lopez-Tejero, M. Lipoprotein lipase isoelectric point isoforms in humans (2014), Biochem. Biophys. Res. Commun., 445, 480-485.
[Bartelt 2013] Bartelt, A.; Weigelt, C.; Cherradi, M.L.; Niemeier, A.; Toedter, K.; Heeren, J.; Scheja, L. Effects of adipocyte lipoprotein lipase on de novo lipogenesis and white adipose tissue browning (2013), Biochim. Biophys. Acta, 1831, 934-942.
[Kersten 2014] Kersten, S. Physiological regulation of lipoprotein lipase (2014), Biochim. Biophys. Acta, 1841, 919-933.
[Feng 2014] Feng, D.; Huang, Q.Y.; Liu, K.; Zhang, S.C.; Liu, Z.H. Comparative studies of zebrafish Danio rerio lipoprotein lipase (lpl) and hepatic lipase (lipc) genes belonging to the lipase gene family: evolution and expression pattern (2014), J. Fish Biol., 85, 329-342.
[Wang 2013] Wang, Z.; Li, S.; Sun, L.; Fan, J.; Liu, Z. Comparative analyses of lipoprotein lipase, hepatic lipase, and endothelial lipase, and their binding properties with known inhibitors (2013), PLoS ONE, 8, e72146.
[Wang 2018] Wang, A.; Yang, W.; Liu, F.; Wang, Z.; Cang, P.; Yin, X.; Yu, Y.; Qiao, G.; Ni, J. Cloning and characterization of lipoprotein lipase (LPL) and the effects of dietary lipid levels on the expression of LPL in the redlip mullet (Liza haematocheila) (2018), Aquacult. Nutr., 24, 832-841 .
[Hayne 2017] Hayne, C.K.; Lafferty, M.J.; Eglinger, B.J.; Kane, J.P.; Neher, S.B. Biochemical analysis of the lipoprotein lipase truncation variant, LPLS447X, reveals increased lipoprotein uptake (2017), Biochemistry, 56, 525-533 .
[Ding 2015] Ding, Y.; Ni, X.; Gu, M.; Li, S.; Huang, H.; Hu, Y. Knoevenagel condensation of aromatic aldehydes with active methylene compounds catalyzed by lipoprotein lipase (2015), Catal. Commun., 64, 101-104 .
[Bruce 2018] Bruce, K.D.; Gorkhali, S.; Given, K.; Coates, A.M.; Boyle, K.E.; Macklin, W.B.; Eckel, R.H. Lipoprotein lipase is a feature of alternatively-activated microglia and may facilitate lipid uptake in the CNS during demyelination (2018), Front. Mol. Neurosci., 11, 57 .
[Reimund 2017] Reimund, M.; Kovrov, O.; Olivecrona, G.; Lookene, A. Lipoprotein lipase activity and interactions studied in human plasma by isothermal titration calorimetry (2017), J. Lipid Res., 58, 279-288 .
[Mahat 2016] Mahat, B.; Chasse, E.; Mauger, J.F.; Imbeault, P. Effects of acute hypoxia on human adipose tissue lipoprotein lipase activity and lipolysis (2016), J. Transl. Med., 14, 212 .
[Zemankova 2015] Zemankova, K.; Makoveichuk, E.; Vlasakova, Z.; Olivecrona, G.; Kovar, J. Acute alcohol consumption downregulates lipoprotein lipase activity in vivo (2015), Metab. Clin. Exp., 64, 1592-1596 .
[Heerwagen 2018] Heerwagen, M.J.R.; Gumina, D.L.; Hernandez, T.L.; Van Pelt, R.E.; Kramer, A.W.; Janssen, R.C.; Jensen, D.R.; Powell, T.L.; Friedman, J.E.; Winn, V.D.; Barbour, L.A. Placental lipoprotein lipase activity is positively associated with newborn adiposity (2018), Placenta, 64, 53-60 .
[Fu 2015] Fu, Z.; Abou-Samra, A.B.; Zhang, R. A lipasin/Angptl8 monoclonal antibody lowers mouse serum triglycerides involving increased postprandial activity of the cardiac lipoprotein lipase (2015), Sci. Rep., 5, 18502 .